Equation: L-proline + a quinone = (S)-1-pyrroline-5-carboxylate + a quinol + H(+)
Left side:
- L-proline [L-proline zwitterion]: CHEBI:60039; formula C5H9NO2, charge 0; SMILES O=C([O-])[C@@H]1CCC[NH2+]1
- a quinone [1,4-benzoquinones]: CHEBI:132124; formula C6O2R4, charge 0; SMILES [1*]C1=C([2*])C(=O)C([3*])=C([4*])C1=O
Right side:
- (S)-1-pyrroline-5-carboxylate: CHEBI:17388; formula C5H6NO2, charge -1; SMILES O=C([O-])[C@@H]1CCC=N1
- a quinol [hydroquinones]: CHEBI:24646; formula C6H2O2R4, charge 0; SMILES [1*]c1c([2*])c(O)c([3*])c([4*])c1O
- H(+) [hydron]: CHEBI:15378; formula H, charge 1; SMILES [H+]
Reaction SMILES (left to right): O=C([O-])[C@@H]1CCC[NH2+]1.[1*]C1=C([2*])C(=O)C([3*])=C([4*])C1=O>>[H][C@@]1(C(=O)[O-])CCC=N1.[1*]C1=C(O)C([4*])=C([3*])C(O)=C1[2*].[H+]
Status: approved, chemically balanced.

Enzymes curated in Swiss-Prot (27 proteins, 21 organisms):
- Bacillus subtilis (strain 168): fadM (O32179; by similarity); putB (P94390; experimental; PMID:22139509)
- Bacillus subtilis subsp. natto: (Q8L2I5; by similarity); fadM (Q8RMG1; experimental; PMID:17536821)
- Deinococcus radiodurans (strain ATCC 13939 / DSM 20539 / JCM 16871 / CCUG 27074 / LMG 4051 / NBRC 15346 / NCIMB 9279 / VKM B-1422 / R1): DR_0814 (Q9RW55; experimental; PMID:23151026)
- Escherichia coli (strain K12): putA (P09546; experimental; PMID:12009917, PMID:15449943, PMID:1618807)
- Homo sapiens (Human): PRODH (O43272; experimental; PMID:15662599); PRODH2 (Q9UF12; experimental; PMID:25697095)
- Salmonella typhimurium (strain LT2 / SGSC1412 / ATCC 700720): putA (P10503; experimental; PMID:6270100)
- Thermus thermophilus (strain ATCC BAA-163 / DSM 7039 / HB27): TT_C1214 (Q72IB8; experimental; PMID:17344208, PMID:18426222)
- Arabidopsis thaliana (Mouse-ear cress): POX1 (P92983; curator inference; PMID:8776899); POX2 (Q6NKX1; physiological direction left-to-right; curator inference; PMID:20403182)
- Bacillus licheniformis (strain ATCC 14580 / DSM 13 / JCM 2505 / CCUG 7422 / NBRC 12200 / NCIMB 9375 / NCTC 10341 / NRRL NRS-1264 / Gibson 46): ycgM (Q65NN3; curator inference; PMID:30229325)
- Bos taurus (Bovine): PRODH2 (A6QQ74; by similarity); PRODH (Q148G5)
- Caenorhabditis elegans: prdh-1 (O45228; by similarity)
- Dictyostelium discoideum (Social amoeba): prodh (Q86H28)
- Drosophila melanogaster (Fruit fly): slgA (Q04499; physiological direction left-to-right; curator inference; PMID:8096642)
- Klebsiella aerogenes (Enterobacter aerogenes): putA (O52485; by similarity)
- Klebsiella pneumoniae: putA (P23725; by similarity)
- Mus musculus (Mouse): Prodh2 (Q8VCZ9; by similarity); Prodh (Q9WU79)
- Rattus norvegicus (Rat): Prodh2 (Q2V057; by similarity)
- Rhizobium meliloti (Ensifer meliloti) (Sinorhizobium meliloti): putA (P95629; by similarity)
- Saccharomyces cerevisiae (strain ATCC 204508 / S288c) (Baker's yeast): PUT1 (P09368)
- Schizosaccharomyces pombe (strain 972 / ATCC 24843) (Fission yeast): SPCC70.03c (O74524)
- Xenopus laevis (African clawed frog): prodh2 (Q6PAY6; by similarity)

Literature: PMID:1618807, PMID:22040654, PMID:355248, PMID:17536821, PMID:15662599

Enzyme classification: EC 1.5.5.2, proline dehydrogenase
Gene Ontology function: GO:0004657 proline dehydrogenase activity
Cross-references: MetaCyc RXN-14903; KEGG R01253
Rhea entry RHEA:23784.
